Organism: Homo sapiens
Source: OmniPath curated transcription factor targets

Targets, with the resources that list them (11):
- APOB (apolipoprotein B): DoRothEA, ORegAnno; PMID 15933209
- CTSG (cathepsin G): CollecTRI, DoRothEA, DoRothEA-A, ORegAnno, TRRUST; PMID 16019164
- G6PC1 (glucose-6-phosphatase catalytic subunit 1): DoRothEA, ORegAnno; PMID 15933209
- GATA1 (GATA binding protein 1): CollecTRI, DoRothEA, RegNetwork, TRED, TRRUST; PMID 12202480
- GPX4 (glutathione peroxidase 4): CollecTRI, DoRothEA, ExTRI, HTRI, HTRIdb; PMID 17688422
- LTF (lactotransferrin): CollecTRI, DoRothEA, ExTRI, RegNetwork, SIGNOR, TRED, TRRUST; PMID 10556201, 12522000, 15588942
- MMP2 (matrix metallopeptidase 2): CollecTRI, DoRothEA, ExTRI, JASPAR, TRRUST; PMID 19853299
- MYC (MYC proto-oncogene, bHLH transcription factor): CollecTRI, DoRothEA, GEREDB, RegNetwork, TRED, TRRUST; PMID 12947005
- PRG2 (proteoglycan 2, pro eosinophil major basic protein): CollecTRI, DoRothEA, TRRUST; PMID 12202480
- PROC (protein C, inactivator of coagulation factors Va and VIIIa): DoRothEA, ORegAnno; PMID 15933209
- SPI1 (Spi-1 proto-oncogene): CollecTRI, DoRothEA, ExTRI, RegNetwork, TRED, TRRUST; PMID 12032776, 12202480

Transcription factor: CEBPE (CCAAT enhancer binding protein epsilon)
